(R)-mevalonate biosynthesis in Pyrobaculum aerophilum (strain ATCC 51768 / DSM 7523 / JCM 9630 / CIP 104966 / NBRC 100827 / IM2)

Class: Metabolic intermediate biosynthesis

Sub-pathway: (R)-mevalonate from acetyl-CoA
Step 2 of 3: Hydroxymethylglutaryl-CoA synthase, gene PAE2185, UniProt Q8ZVP4, EC 2.3.3.10
  acetoacetyl-CoA + acetyl-CoA + H2O => (3S)-3-hydroxy-3-methylglutaryl-CoA + CoA + H(+) [RHEA:10188]
  Evidence for the pathway: by sequence model
